fabp10a (ZFIN:ZDB-GENE-020318-1)
GO-CAM causal activity model. Organism: Danio rerio.

Annotated activities:
- fabp10a has bile acid binding [PMID 17670743]